Reaction: H+ + NADPH + O2 <-> H+ + NADP+ + O2.- (SABIO-RK)

Homo sapiens: enzyme, NOX5 (Q96PH1). Source: Mechanism of Ca2+ activation of the NADPH oxidase 5 (NOX5) (PMID 14982937).
  - H+ + NADPH + O2 => NADP+ + O2.- + H+; cofactor Ca2+, FAD, Mg2+; recombinant; pH 7.5, 37 °C; concentration(Mg2+) 0.001 M, concentration(unknown compound) 0.083 mg/ml, concentration(FAD) 1e-05 M, concentration(Ca2+) 1e-08 to 0.0001 M, Km(Ca2+) 1.06e-06 M, concentration(NADPH) 0.0002 M
  - NADPH + O2 + H+ => O2.- + NADP+ + H+; inhibited by Melitten; cofactor FAD, Ca2+, Mg2+; rate law Inhibition; recombinant; pH 7.5, 37 °C; Ki(Melitten) 1.01e-07 M, concentration(Ca2+) 1e-08 to 3.4e-05 M, concentration(NADPH) 0.0002 M, concentration(FAD) 1e-05 M, concentration(Melitten) 0 to 3e-07 M, concentration(unknown compound) 0.033 mg/ml, concentration(Mg2+) 0.001 M